Equation: (3S,5S)-carbapenam-3-caboxylate + 2-oxoglutarate + O2 = (5R)-carbapen-2-em-3-carboxylate + succinate + CO2 + H2O
Participants:
- (3S,5S)-carbapenam-3-caboxylate [(3S,5S)-carbapenam-3-carboxylate]: CHEBI:73939; formula C7H8NO3, charge -1; SMILES O=C([O-])[C@@H]1CC[C@H]2CC(=O)N21
- 2-oxoglutarate [2-oxoglutarate(2−)]: CHEBI:16810; formula C5H4O5, charge -2; SMILES O=C([O-])CCC(=O)C(=O)[O-]
- O2 [dioxygen]: CHEBI:15379; formula O2, charge 0; SMILES O=O
- (5R)-carbapen-2-em-3-carboxylate [(5R)-carbapenem-3-carboxylate]: CHEBI:73943; formula C7H6NO3, charge -1; SMILES O=C([O-])C1=CC[C@@H]2CC(=O)N12
- succinate [succinate(2−)]: CHEBI:30031; formula C4H4O4, charge -2; SMILES O=C([O-])CCC(=O)[O-]
- CO2 [carbon dioxide]: CHEBI:16526; formula CO2, charge 0; SMILES O=C=O
- H2O [water]: CHEBI:15377; formula H2O, charge 0; SMILES O
Reaction SMILES (left to right): [H][C@@]12CC[C@@H](C(=O)[O-])N1C(=O)C2.O=C([O-])CCC(=O)C(=O)[O-].O=O>>[H][C@]12CC=C(C(=O)[O-])N1C(=O)C2.O=C([O-])CCC(=O)[O-].O=C=O.[H]O[H]
Status: approved, chemically balanced.

Enzymes curated in Swiss-Prot (1 proteins, 1 organisms):
- Pectobacterium carotovorum subsp. carotovorum (Erwinia carotovora subsp. carotovora): carC (Q9XB59; experimental; PMID:12611886, PMID:12848554, PMID:15174175)

Literature: PMID:12611886, PMID:14677956, PMID:16521121, PMID:15174175, PMID:15303862, PMID:12848554

Enzyme classification: EC 1.14.20.3, (5R)-carbapenem-3-carboxylate synthase
Cross-references: MetaCyc RXN-8949; KEGG R10415
Rhea entry RHEA:36611.
